Increase, Regenerative cell proliferation (urothelial cells)
Key event 795, AOP-Wiki

Level of organisation: Cellular
Cell type: urothelial cell
Component: process cell proliferation (GO:0008283), object urothelial cell (CL:0000731), action increased
Upstream events: Increase, Cytotoxicity (urothelial cells); Urothelial cell injury/death
Downstream events: Increase, Hyperplasia (urothelial)

Part of:
- Urinary bladder calculi leading to urothelial papillomas and carcinomas (in mouse and rat) (AOP 121, as key event)
- AOP for urothelial carcinogenesis due to chemical cytotoxicity by mitochondrial impairment (AOP 335, as key event)